Candidate Mus musculus genes, from OCR of the figure and alias matching: Ds, Sae1, Cpd

Caption: Small molecules targeting the SUMO pathway. In step 1: SUMO E1 (SAE1/SAE2 heterodimer) activates mature SUMO through an ATP-dependent reaction. SAE1 catalyzes adenylation of the C-terminus of SUMO to form a SUMO-AMP intermediate, which then transfers SUMO to SAE2 and forms a thioester bond. In step 2: SUMO is transferred from SAE2 to SUMO E2 (UBC9), which in turn forms a thioester bond. In steps 3 and 4: UBC9 catalyzes the formation of an isopeptide bond between the C-terminal glycine of SUMO and a lysine residue on the substrate. Certain SUMO E3 ligases are often involved in this process. In step 5: SUMO is removed from the lysine residue of the target proteins by a de-SUMOylation enzyme (DS), such as SENP, sentrin-specific protease. SENP also catalyzes SUMO maturation by cleaving the precursor SUMO at C-terminus, exposing two glycine residues required for conjugation.
Paper: Ubiquitin and Ubiquitin-like Proteins in Cancer, Neurodegenerative Disorders, and Heart Diseases. Jin-Taek Hwang, et al. Int J Mol Sci. 2022 May;23(9):5053. PMC9105348, F3
Pathway figure: Ubiquitin and Ubiquitin-like Proteins in Cancer, Neurodegenerative Disorders, and Heart Diseases
